Organism: Homo sapiens
Category: Metabolite Pathway / Drug Action

Summary:
Gentamicin (also known as Garamycin) is an antibiotic that can be used to treat various bacterial infections by inhibiting bacterial protein synthesis. Gentamicin can bind on bacterial 30S ribosomal subunit protein and 16S rRNA irreversibly to inhibit the formation of mRNA. Since the binding site of gentamicin is the region that interacts with wobble base of anticodon of tRNA, hence, binding will cause misreading of mRNA, which lead to incorrect insertion of amino acids to polypeptide so that the polypeptide is non-functional or toxic. This prevents the bacterial protein synthesis which prevent the growth of the bacteria. Gentamicin is a class of aminoglycosides. Aminoglycosides can effectively against aerobic, Gram-negative bacteria, but it is ineffective against anaerobic bacteria, fungi and viruses.

Reactions:
1. Adenosine triphosphate => Adenosine monophosphate + Pyrophosphate

Regulation:
Inhibition (-): Gentamicin [Cytoplasm]; Bacterial Ribosome (rplS) [Cytoplasm]; Gentamicin inhibits Bacterial Ribosome

Linked pathways:
Gentamicin inhibits Bacterial Ribosome

Proteins:
Bacterial Ribosome (rplS, P0A7K6)

Metabolites:
Adenosine monophosphate; Adenosine triphosphate; Gentamicin; Pyrophosphate

Pathway: Gentamicin Action Pathway (SMP0000254, PW000352)